Pathway: L-leucine biosynthesis
Organism: Saccharolobus islandicus (strain Y.G.57.14 / Yellowstone #1) (Sulfolobus islandicus)

Class: Amino-acid biosynthesis

Sub-pathway: L-leucine from 3-methyl-2-oxobutanoate
Step 2 of 4: 3-isopropylmalate dehydratase small subunit, gene leuD (YG5714_0261), UniProt C3N992, EC 4.2.1.33
  (2R,3S)-3-isopropylmalate = (2S)-2-isopropylmalate [RHEA:32287]
  Function: Catalyzes the isomerization between 2-isopropylmalate and 3-isopropylmalate, via the formation of 2-isopropylmaleate.
  Evidence for the pathway: by sequence model
